Reaction: NAD+ + Phenanthracene <-> NADH + H+ + O2 + (+)-cis-3,4-Dihydrophenanthrene-3,4-diol (SABIO-RK)